Organism: Rhizobium etli (strain ATCC 51251 / DSM 11541 / JCM 21823 / NBRC 15573 / CFN 42)

Sub-pathway: nicotinate D-ribonucleotide from nicotinate
Step 1 of 1: Nicotinate phosphoribosyltransferase, gene pncB (RHE_CH00181), UniProt Q2KDT0, EC 6.3.4.21
  5-phospho-alpha-D-ribose 1-diphosphate + nicotinate + ATP + H2O = nicotinate beta-D-ribonucleotide + ADP + phosphate + diphosphate [RHEA:36163]
  Evidence for the pathway: by sequence model

Sub-pathway: deamido-NAD(+) from nicotinate D-ribonucleotide
Step 1 of 1: Probable nicotinate-nucleotide adenylyltransferase, gene nadD (RHE_CH04070), UniProt Q2K2X3, EC 2.7.7.18
  nicotinate beta-D-ribonucleotide + ATP + H(+) = deamido-NAD(+) + diphosphate [RHEA:22860]
  Function: Catalyzes the reversible adenylation of nicotinate mononucleotide (NaMN) to nicotinic acid adenine dinucleotide (NaAD).
  Evidence for the pathway: by sequence model

Pathway: NAD(+) biosynthesis (cofactor biosynthesis) in Rhizobium etli (strain ATCC 51251 / DSM 11541 / JCM 21823 / NBRC 15573 / CFN 42).
